Candidate Homo sapiens genes, from OCR of the figure and alias matching: TLR4, TLR2, TLR5, TLR9, MYD88, NOD2, NLRP6, ALPK1, TIFA, NLRP1, TRAF6, IL16, TLR3, TLR1

Caption: Simplified overview of PRR signalling pathways in gastrointestinal epithelial cells. Pattern recognition receptors (PRRs) including TLRs, NLRs or newly discovered sensors such as ALPK1 recognize the microbe-associated molecular patterns (MAMPs). Upon PRR activation in epithelial cells, downstream signalling cascades induce expression of different cytokines and chemokines via inflammatory pathways, such as the NF-κB pathway. TLR1, 2, 3, 4, 5 and 9 recognize lipoproteins, double-stranded (ds-) RNA, lipopolysaccharides (LPS), flagellin and dsDNA, respectively. ALPK1 recognizes the LPS metabolite ADP-heptose and its stimulation leads to phosphorylation of TIFA proteins, mediating the formation of TIFAsomes as a response to gram-negative bacteria. Ligands bind to a receptor which leads to the recruitment of adaptor proteins (e.g. Myd88, TRAF6 and RIP2). These adaptors drive the phosphorylation of the IκB which leads to its ubiquitination and degradation. NF-κB subunits p65 and p50 can then enter the nucleus to facilitate the expression of target genes which are proinflammatory cytokines such as IL-8 in humans and its analogue Cxcl2 in mice. Inflammasomes, which are cytoplasmic complexes composed of NLR proteins, recognize additional molecular patterns, microbial metabolites or nucleic acids. They activate caspase-1, which cleaves and thereby activates proinflammatory cytokines like pro-IL-1b and pro-IL-18, driving the downstream inflammatory pathways. In turn, proinflammatory cytokines will recruit professional immune cells of the innate and adaptive immune system, which are equipped to resolve the infection (reviewed in [–]).
Paper: Gastrointestinal epithelial innate immunity—regionalization and organoids as new model. Özge Kayisoglu, et al. J Mol Med (Berl). 2021;99(4):517-530. PMC8026474, F2
Pathway figure: Simplified overview of PRR signalling pathways in gastrointestinal epithelial cells
